Caption: STATs. The Signal Tranducers and Activators of Transcription (STATs) are a family of latent transcription factors that are activated by phosphorylation following cytokine exposure. The same domain architecture is shared by all STAT proteins and is shown schematically above. Unphosphorylated STAT (uSTAT) exists as an antiparallel dimer in the cytoplasm (upper). The SH2 domain (red) of uSTAT binds to phosphotyrosines in cytokine receptors which allows JAK to phosphorylate a specific tyrosine located between the SH2 and transactivation domain (TAD). This phosphotyrosine is then targeted by the SH2 domain of the other monomer inducing a large rotation between the two subunits of the dimer and allowing phosphorylated STAT (pSTAT) to occupy its DNA‐binding competent dimeric structure (lower). The structures shown here are of STAT1 (PDB ID: http://firstglance.jmol.org/fg.htm?mol=1YVL, http://firstglance.jmol.org/fg.htm?mol=1BF5 ) with the colors matching the schematic representation above. The N‐terminal domain of STAT does not appear to form a stable interaction with the rest of the molecule and is not shown here. The transactivation domain (TAD) is unstructured but allows binding of accessory factors.
Paper: The molecular details of cytokine signaling via the JAK/STAT pathway. Rhiannon Morris, et al. Protein Sci. 2018 Dec;27(12):1984-2009. PMC6237706, F6
Pathway figure: The molecular details of cytokine signaling via the JAK/STAT pathway.
